AMP biosynthesis via de novo pathway in Aspergillus flavus (strain ATCC 200026 / FGSC A1120 / IAM 13836 / NRRL 3357 / JCM 12722 / SRRC 167)

Class: Purine metabolism

Sub-pathway: AMP from IMP
Step 1 of 2: Adenylosuccinate synthetase, gene AFLA_083920, UniProt B8MZA3, EC 6.3.4.4
  IMP + L-aspartate + GTP = N(6)-(1,2-dicarboxyethyl)-AMP + GDP + phosphate + 2 H(+) [RHEA:15753]
  Cofactors: Mg(2+)
  Location: Cytoplasm
  Function: Plays an important role in the de novo pathway and in the salvage pathway of purine nucleotide biosynthesis. Catalyzes the first committed step in the biosynthesis of AMP from IMP (By similarity).
  Evidence for the pathway: by sequence model
